Target: SMG7
Organism: Homo sapiens
Identifier: Q92540
Protein name: Nonsense-mediated mRNA decay factor SMG7

Regulation collected from pathway and interaction resources:
FGFR3 (Fibroblast growth factor receptor 3) acts on SMG7 [HPRD, PhosphoPoint, SPIKE; PMID 16169070, 17145710]
AR (Androgen receptor) regulates transcription of SMG7 [HTRIdb; PMID 20610535]
STAT6 (Signal transducer and activator of transcription 6) regulates transcription of SMG7 [PAZAR; PMID 21828071]
Binding partners, no direction known: UPF1 [HINT, IntAct; PMID 23348841, 35271311]

Intercellular roles and location: intracellular